Organism: Homo sapiens

Receptors in cell-cell communication lists:
NR3C1 (Glucocorticoid receptor): listed by MetaLinksDB; metabolite binding; score 833; metabolite activation

Ligand: Alclometasone